Altered gene expression, TGF-β dependent fibrosis pathway
Key event 1920, AOP-Wiki

Level of organisation: Molecular

Part of:
- Aryl hydrocarbon receptor activation leading to lung fibrosis through TGF-β dependent fibrosis toxicity pathway (AOP 414, as key event)